Organism: Pseudomonas aeruginosa PAO1
Location: Cytoplasmic
General function: regulation of transcription, DNA-templated
Specific function: sequence-specific DNA binding transcription factor activity

Protein: probable transcriptional regulator (PA5157); also called marR